MNXR179791: R_Malonyl_CoA_4_Coumaroyl_CoA_malonyltransferase_cyclizing_

Reaction: 31 malonyl-CoA + 27 (E)-4-coumaroyl-CoA = 21 CO2 + 58 CoA + 21 2',4,4',6'-tetrahydroxychalcone
Not balanced or not checked.

The same reaction in each source database:
- ModelSEED rxn31420 (R_Malonyl_CoA_4_Coumaroyl_CoA_malonyltransferase_cyclizing_; R_R01613_c): 38 H+ + 31 Malonyl-CoA + 27 4-Coumaroyl-CoA = 58 CoA + 21 CO2 + 21 Isosalipurpol
